TMEM132D-AS1 (Homo sapiens): relations recorded in Comparative Toxicogenomics Database

TMEM132D-AS1 is affected by benzo[a]pyrene [PMID 30157460].